Caption: Flow-chart on the regulatory pathway of the sample of ODs assessed for the present analysis. CHMP: Committee for Medicinal Products for Human use; COMP: Committee for Orphan Medicinal products; EPAR: European public assessment report; MA(A): marketing authorization (application), MP: medicinal product; OD: orphan designation; OMAR: orphan maintenance report; OMP: orphan medicinal product; SB: significant benefit.
Paper: Licensing of Orphan Medicinal Products—Use of Real-World Data and Other External Data on Efficacy Aspects in Marketing Authorization Applications Concluded at the European Medicines Agency Between 2019 and 2021. Frauke Naumann-Winter, et al. Front Pharmacol. 2022;13:920336. PMC9413272, F2
Pathway figure: Licensing of Orphan Medicinal Products—Use of Real-World Data and Other External Data on Efficacy Aspects in Marketing Authorization Applications Concluded at the European Medicines Agency Between 2019 and 2021
